T-box(Ser) regulon
Lactobacillus casei ATCC 334, RegPrecise 3

Biological process: Amino acid metabolism
Effector: Ser-tRNA
Regulator family: RF00230
Regulog: T-box(Ser) - Lactobacillaceae
Regulator type: RNA regulatory element
Size: 1 genes in 1 operons
Method: comparative genomics reconstruction; positions are relative to the first gene's start codon

Regulated operons:
- serS. Element: AGCAAACACGTCTGA... at -257 (score 65.2). Genes: serS (LSEI_1836): Seryl-tRNA synthetase (EC 6.1.1.11).
